Reaction: Anatalline (MNXM10709) = (S)-anabasine (MNXM7067)
Not balanced or not checked.
Compounds:
- Anatalline (MNXM10709; chebi:31211), C15H17N3, charge 0, SMILES C1=CN=CC(C2CC(C3=CN=CC=C3)CCN2)=C1
- (S)-anabasine (MNXM7067; chebi:74), C10H14N2, charge 0, SMILES C1=CN=CC([C@@H]2CCCCN2)=C1

The same reaction in each source database:
- KEGG: Anabasine <=> Anatalline
- ModelSEED: Anabasine = Anatalline
- ModelSEED: (-)-Anabasine = Anatalline

Names: R06743

Source identifiers: KEGG R06743, ModelSEED rxn04574, ModelSEED rxn15638
MetaNetX MNXR110499
